MNXR160273: Phosphatidate phosphatase (14:0/20:5(5Z,8Z,11Z,14Z,17Z))

Reaction: 1,2-Diacyl-sn-glycerol(14:0/20:5(5Z,8Z,11Z,14Z,17Z)) (MNXM1091508) + phosphate (MNXM9) = 1-tetradecanoyl-2-5,8,11,14,17-eicosapentaenoyl-sn-glycerol-3-phosphate (MNXM1093522) + H2O (WATER)
Not balanced or not checked.
Compounds:
- 1,2-Diacyl-sn-glycerol(14:0/20:5(5Z,8Z,11Z,14Z,17Z)) (MNXM1091508; biggM:12dgr140205n3)
- phosphate (MNXM9; chebi:43474), HO4P, charge -2, SMILES [H]OP(=O)([O-])[O-]
- 1-tetradecanoyl-2-5,8,11,14,17-eicosapentaenoyl-sn-glycerol-3-phosphate (MNXM1093522; biggM:pa140205n3)
- H2O (WATER; mnx:WATER), H2O, charge 0, SMILES [H]O[H]

The same reaction in each source database:
- BiGG PAPA_MYRS_EPA_c (Phosphatidate phosphatase (14:0/20:5(5Z,8Z,11Z,14Z,17Z))): Phosphate + 1,2-Diacyl-sn-glycerol(14:0/20:5(5Z,8Z,11Z,14Z,17Z)) = H2O H2O + 1-tetradecanoyl-2-5,8,11,14,17-eicosapentaenoyl-sn-glycerol-3-phosphate
